ZDB-PUB-180927-4
Organism: Danio rerio
Type: Gene Ontology causal activity model
Gene products: col11a2

Activities:
1. activity of col11a2 [PMID 30249781]
   is causally upstream of or within cartilage development [PMID 30249781]